Cysteine
Gallus gallus, Comparative Toxicogenomics Database, MeSH D003545

Interactions in context:
- Cysteine metabolite inhibits the reaction [oxophenylarsine results in increased expression of HMOX1 mRNA] (PMID 11768235)

Effects on cell and tissue processes:
- [[Cadmium Chloride results in increased abundance of Cadmium] which affects amino acid metabolic process] which results in decreased abundance of Cysteine, in Ovum (PMID 36435000)
